NAD+ + 2-Propyn-1-al + H2O = NADH + Propiolic acid ( Propanoate metabolism )
Source: INOH, through Pathway Commons. Organism: Homo sapiens.
Pathway Commons derived these pairs by rule from the database's reactions. Any PMIDs belong to those reactions, and may not test the pair. Where INOH names a whole class, such as kinases, every member is listed, tested or not.

Binary relations derived from the pathway's reactions:
- Each of Propiolic acid, prop-2-ynal is consumed under control of ALDH1A1, ALDH1A2, ALDH1B1, ALDH2, ALDH3A2, ALDH7A1, ALDH9A1.
- Propiolic acid is used to produce prop-2-ynal.
- prop-2-ynal is used to produce Propiolic acid.
- Each of ALDH1A1, ALDH1A2, ALDH1B1, ALDH2, ALDH3A2, ALDH7A1, ALDH9A1 controls production of Propiolic acid, prop-2-ynal.

Genes (7): ALDH1A1, ALDH1A2, ALDH1B1, ALDH2, ALDH3A2, ALDH7A1, ALDH9A1
Small molecules (2): Propiolic acid; prop-2-ynal